Organism: Shewanellaceae
Source: RegPrecise 3
Regulator type: Transcription factor
Regulation mode: activator
Genomes: Shewanella sp MR-4 (2 genes); Shewanella sp MR-7 (2 genes); Shewanella sp ANA-3 (2 genes); Shewanella oneidensis MR-1 (2 genes); Shewanella piezotolerans WP3 (1 genes); Shewanella denitrificans OS217 (2 genes); Shewanella frigidimarina NCIMB 400 (2 genes); Shewanella putrefaciens CN-32 (2 genes); Shewanella loihica PV-4 (2 genes); Shewanella baltica OS155 (2 genes); Shewanella amazonensis SB2B (2 genes); Shewanella sp W3-18-1 (2 genes); Shewanella woodyi ATCC 51908 (2 genes); Shewanella pealeana ATCC 700345 (2 genes); Shewanella sediminis HAW-EB3 (2 genes); Shewanella halifaxensis HAW-EB4 (2 genes)
Most common sites: ACCTTGGAGTAGGCTCCAAGGT, ACCTTGGAGTAGGCTCTAAGGT, ACCTTGGATACAACTCCAAGGT, ACCTTGGATTAAACTCCAAGGT, ACCTTAGATTAAACTCCAAGGT, ACCTTAGATTTAACTCTAAGGT

Regulated gene orthologs, most conserved first:
- zntR (Zinc resistance transcriptional regulator, MerR family): 16 of 16 genomes (Shewmr4_0446, Shewmr7_3583, Shewana3_0442, SO_0443, swp_4723, Sden_3408, Sfri_0494, Sputcn32_3400, Shew_3411, Sbal_0421, Sama_0396, Sputw3181_0543, Swoo_0297, Spea_0433, Ssed_0445, Shal_0489)
- PF03773 (Putative permease of unknown function DUF318): 15 of 16 genomes (Shewmr4_0447, Shewmr7_3582, Shewana3_0443, SO_0444, Sden_3409, Sfri_0495, Sputcn32_3399, Shew_3410, Sbal_0422, Sama_0397, Sputw3181_0544, Swoo_0298, Spea_0434, Ssed_0446, Shal_0490)

Regulog: ZntR - Shewanellaceae
Biological process: Zinc resistance; Cadmium resistance
Effector: Zinc ion, (Zn2+); Cadmium, ion (Cd2+)
Regulator family: MerR
